Reaction: melanochrome = Eumelanin
Not balanced or not checked.
Compounds:
- melanochrome (MNXM11170; metacycM:CPD-12378)
- Eumelanin (MNXM722980; keggC:C17937), C16H8N2O4*4, charge 0, SMILES [*]C1=CC2=C([*])C(=O)C(=O)C(C3=C4C=C([*])NC4=C([*])C(O)C3O)=C2N1

The same reaction in each source database:
- ModelSEED: CPD-12378 = Eumelanin

Names: RXN-11444.c

Source identifiers: ModelSEED rxn21834
MetaNetX MNXR176047
